A compound

[Properties]
* Formula: C15H25NO4
* Exact mass: 283.1784
* Mol weight: 283.36

[Classification]
* Phytochemical compounds > Alkaloids > Alkaloids derived from ornithine > Pyrrolizidine alkaloids

This compound is Supinine.
KEGG compound C10403
Also called: Butanoic acid, 2,3-dihydroxy-2-(1-methylethyl)-, (2,3,5,7a-tetrahydro-1H-pyrrolizin-7-yl)methyl ester, (7aS-(7(2R*,3S*),7aR*))-

[Cross-references]
* CAS: 551-58-6
* PubChem: 12589
* KNApSAcK: C00002121
* NIKKAJI: J4.482B
